Integrated care pathways and the hub-and-spoke model for the management of non-melanoma skin cancer: A proposal of the Italian Association of Hospital Dermatologists (ADOI)
Integrated care pathways and the hub-and-spoke model for the management of non-melanoma skin cancer: A proposal of the Italian Association of Hospital Dermatologists (ADOI). Luca Fania, et al. Dermatol Reports. 2021 Aug 1;13(2):9278. PMC8404423, F2

The integrated care pathway for non-melanoma skin cancers between different institutional centres. Local dermatology outpatient clinic should treat patients affected by low risk BCC or SCC, while, general hospital with a Dermatology Unit could manage intermediate and high-risk BCC or high and very high risk SCC. More complicated cases (i.e., locally advanced or metastatic BCC or SCC, high risk BCC, or very high-risk SCC) should be managed by tertiary node with skin cancer centres and oncologic services organised in multidisciplinary working group (MWG). GP: general practitioner; PDT: photodynamic therapy; MWG: Multidisciplinary working group; RT: radiotherapy; ECT: electrochemotherapy.
